Organism: Tolumonas auensis (strain DSM 9187 / NBRC 110442 / TA 4)

Sub-pathway: UMP from uracil
Step 1 of 1: Uracil phosphoribosyltransferase, gene upp (Tola_0917), UniProt C4LC66, EC 2.4.2.9
  UMP + diphosphate = 5-phospho-alpha-D-ribose 1-diphosphate + uracil [RHEA:13017]
  Cofactors: Mg(2+)
  Regulation: Allosterically activated by GTP.
  Evidence for the pathway: by sequence model

Sub-pathway: UMP from uridine
Step 1 of 1: Uridine kinase, gene udk (Tola_1529), UniProt C4LEX3, EC 2.7.1.48
  uridine + ATP = UMP + ADP + H(+) [RHEA:16825]
  cytidine + ATP = CMP + ADP + H(+) [RHEA:24674]
  Location: Cytoplasm
  Evidence for the pathway: by sequence model

Pathway: UMP biosynthesis via salvage pathway (pyrimidine metabolism) in Tolumonas auensis (strain DSM 9187 / NBRC 110442 / TA 4).
